Organism: Pseudomonas aeruginosa PAO1
Location: Cytoplasmic
General function: regulation of transcription, DNA-templated, DNA-templated transcription, initiation, regulation of metal ion transport
Specific function: DNA binding, sigma factor activity, sequence-specific DNA binding transcription factor activity

Gene Ontology:
Component: cytosol
Function: DNA binding; sigma factor activity; sequence-specific DNA binding transcription factor activity
Process: regulation of transcription, DNA-templated; DNA-templated transcription, initiation; regulation of metal ion transport

Protein: probable sigma-70 factor, ECF subfamily (PA2050)